L-valine biosynthesis in Bradyrhizobium sp. (strain ORS 278)

Class: Amino-acid biosynthesis

Sub-pathway: L-valine from pyruvate
Step 2 of 4: Ketol-acid reductoisomerase (NADP(+)), gene ilvC (BRADO5559), UniProt A4YZA6, EC 1.1.1.86
  (2R)-2,3-dihydroxy-3-methylbutanoate + NADP(+) = (2S)-2-acetolactate + NADPH + H(+) [RHEA:22068]
  (2R,3R)-2,3-dihydroxy-3-methylpentanoate + NADP(+) = (S)-2-ethyl-2-hydroxy-3-oxobutanoate + NADPH + H(+) [RHEA:13493]
  Cofactors: Mg(2+)
  Function: Involved in the biosynthesis of branched-chain amino acids (BCAA). Catalyzes an alkyl-migration followed by a ketol-acid reduction of (S)-2-acetolactate (S2AL) to yield (R)-2,3-dihydroxy-isovalerate. In the isomerase reaction, S2AL is rearranged via a Mg-dependent methyl migration to produce 3-hydroxy-3-methyl-2-ketobutyrate (HMKB). In the reductase reaction, this 2-ketoacid undergoes a metal-dependent reduction by NADPH to yield (R)-2,3-dihydroxy-isovalerate.
  Evidence for the pathway: by sequence model
